Identification of Potential Pathway Mediation Targets in Toll-like Receptor Signaling
Identification of Potential Pathway Mediation Targets in Toll-like Receptor Signaling. Fan Li, et al. PLoS Comput Biol. 2009 Feb;5(2):e1000292. PMC2634968, Figure 7

The two critical network reactions MyD88 dimerization and TRAF6/IRAK1 ubiquitination are highlighted in red. Formation of the MyD88 homodimer favors recruitment of IRAK1 into a complex with TRAF6 . The MyD88 dimer then dissociated from this complex to be either degraded or reused. The second critical network reaction, TRAF6/IRAK1 ubiquitination, occurred via the ubiquitin-conjugating enzymes Ubc13 and Uev1A, and was necessary for activation of NF-kappa-B and AP-1 through canonical IKK phosphorylation. Either of the two critical network reactions could completely abrogate the flux through the MyD88 pathway even though the TIR- or TIRAP-dependent TLR signaling was almost always active.

Possible Homo sapiens genes, matched automatically to the figure's text: MYD88, TLR1, TLR2, TLR8, TLR6, TLR5, TLR10, TLR9, TLR4, TLR7, TIFA, TRAF6, IRAK1
